Causal activity model. Organism: Mus musculus.

1. activity of Ext1 [PMID 23192691]
   occurs in: chondrocyte [PMID 23192691]; femur [PMID 23192691]
   is causally upstream of or within step 2 (endochondral bone growth) [PMID 23192691]
2. endochondral bone growth
   part of: bone morphogenesis [PMID 23192691]
3. activity of Ext1 [PMID 23192691]
   occurs in: tibia [PMID 23192691]
   is causally upstream of or within step 4 (endochondral bone growth) [PMID 23192691]
4. endochondral bone growth
   part of: bone morphogenesis [PMID 23192691]
Other statements:
- chondrocyte (part of tibia) [PMID 23192691]

Gene products: Ext1

Model: Mouse Ext1 PMID:23192691